pdlim7 (ZFIN:ZDB-GENE-040426-2092)
GO-CAM causal activity model. Organism: Danio rerio.

Annotated activities:
- pdlim7 acts causally upstream of or within heart looping [PMID 19895804]
- pdlim7 acts causally upstream of or within somitogenesis [PMID 17937393]
- pdlim7 acts causally upstream of or within embryonic heart tube morphogenesis [PMID 19895804]
- pdlim7 acts causally upstream of or within atrioventricular valve formation [PMID 19895804]
- pdlim7 acts causally upstream of or within pectoral fin development [PMID 20950450]
- pdlim7 acts causally upstream of or within atrial ventricular junction remodeling [PMID 19895804]
Other statements:
- pdlim7 (located in actin cytoskeleton) [PMID 19895804]
- pdlim7 (located in cytoplasm) [PMID 19895804]
- pdlim7 (located in perinuclear region of cytoplasm) [PMID 19895804]
- pdlim7 (part of filamentous actin) [PMID 19895804]